Relations of Homo sapiens RNA5SP74 in Comparative Toxicogenomics Database, through Pathway Commons

RNA5SP74 is affected by sulforaphane [PMID 26833863].